Pathway figure: Versatile Functional Energy Metabolism Platform Working From Research to Patient: An Integrated View of Cell Bioenergetics
Paper: Versatile Functional Energy Metabolism Platform Working From Research to Patient: An Integrated View of Cell Bioenergetics. Sylvain Loric, et al. Front Toxicol. 2021;3:750431. PMC8915814, F3
Automatic matches of the figure's words to Homo sapiens gene names (unchecked): CS, G6PD, C2, GSR, C3, GSS, SOD1, SOD2, CAT

Caption: Functional energy metabolism: visualization of metabolic cascades. To date, 22 analytes and enzymes, presented on the schema above, are measured in parallel on the platform. GSH and GSSG, ATP, ADP, and AMP are measured by capillary electrophoresis. All CV% of the different techniques are below 5%. HK: hexokinase; G6PD: glucose 6-P dehydrogenase; 6PGD: 6P-gluconolactone dehydrogenase; PK: pyruvate kinase; LDH: lactate dehydrogenase; CS: citrate synthase; CI to CV: ETC complexes I to V; SOD1: CuZn superoxide dismutase; SOD2: MnSOD; CAT: catalase; GSR: glutathione disulfide reductase; GPX: glutathione peroxidase; GCS: γ-glutamyl cysteinyl synthase; GSS: glutathione synthetase; PK: Pyruvate kinase; LDH: lactate dehydrogenase. GSH: reduced glutathione; GSSG: oxidized glutathione; MDA: malonedialdehyde. G: glycolysis; PPP: pentose phosphate pathway, TCA: tricarboxylic acid cycle; FA: Fatty acids. Measured enzymes in red; measured molecules in bold in boxes.
